# ADGRA2+RECK+FZD5+LRP5
Organism: Homo sapiens

Ligands in cell-cell communication lists:
- WNT7A (Protein Wnt-7a): listed by ICELLNET v2; Wnt pathway; PMID 30026314
- WNT7B (Protein Wnt-7b): listed by ICELLNET v2; Wnt pathway; PMID 30026314